Organism: Homo sapiens
Source: UniProt tissue, tissue

Members (17):
CAMTA1, CHMP2B, CNTN3, CNTN5, ITPK1, KCNAB3, KCNK10, MAPK8IP2, NMNAT2, SCN1B, SLC17A6, SLC17A7, SULT4A1, SYTL1, TDP1, TOX3, ZDHHC17

Category: Occipital lobe